Reaction: NAD+ + D-Iditol <-> NADH + H+ + D-Sorbose (SABIO-RK)

Ovis aries: L-iditol 2-dehydrogenase (EC 1.1.1.14), SORD (P07846). Source: Substrate specificity of sheep liver sorbitol dehydrogenase (PMID 9461546).
  NAD+ + D-Iditol => H+ + D-Sorbose + NADH; tissue liver; pH 7.4, 23.5 °C; Km(D-Iditol) 0.009 M, kcat 0.33 s^-1, concentration(NAD+) 0.001 M, concentration(D-Iditol) 0.0018 to 0.045 M, kcat/Km(D-Iditol) 3.7e+04 M^-1 s^-1
  D-Iditol + NAD+ => NADH + H+ + D-Sorbose; tissue liver; pH 9.9, 23.5 °C; concentration(NAD+) 0.001 M, Km(D-Iditol) 0.0078 M, kcat/Km(D-Iditol) 1.67e+05 M^-1 s^-1, kcat 1.3 s^-1